A KEGG ortholog group

Reactions catalysed
* beta-Carotene + 2 Reduced ferredoxin + H+ + Oxygen <=> beta-Cryptoxanthin + 2 Oxidized ferredoxin + H2O (R07558)
* beta-Cryptoxanthin + 2 Reduced ferredoxin + H+ + Oxygen <=> Zeaxanthin + 2 Oxidized ferredoxin + H2O (R07559)
* beta-Carotene + 4 Reduced ferredoxin + 2 H+ + 2 Oxygen <=> Zeaxanthin + 4 Oxidized ferredoxin + 2 H2O (R09747)

Pathways
* Carotenoid biosynthesis (map00906)
* Metabolic pathways (map01100)
* Biosynthesis of secondary metabolites (map01110)

Modules
* Zeaxanthin biosynthesis, lycopene => beta-carotene => zeaxanthin (M01045)

Functional classification
* KEGG Orthology (KO) > Brite Hierarchies > Protein families: metabolism > Cytochrome P450
* Enzymes > 1. Oxidoreductases > 1.14  Acting on paired donors, with incorporation or reduction of molecular oxygen > 1.14.15  With reduced iron-sulfur protein as one donor, and incorporation of one atom of oxygen into the other donor > 1.14.15.24  this ortholog
* Cytochrome P450 > Cytochrome P450, bacteria type > CYP175 family

The ortholog described above: beta-carotene 3-hydroxylase
KEGG ortholog K22492
Symbol: CYP175A
EC: 1.14.15.24

Cross-references
* COG: COG2124
* GO: 0052611

References
* Mandai T et al. A novel electron transport system for thermostable CYP175A1 from Thermus thermophilus HB27. FEBS J 276:2416-29 (2009) PMID:19348026 [CYP175A1]
